SynGO synapse annotation of Elmod1
GO-CAM causal activity model. Organism: Mus musculus.
Rationale: Cultured hippocampal neurons were immunostained for endogenous Elmod1, pre-synaptic marker protein synaptophysin (SYP) and postsynaptic marker PSD95 (DLG4). Confocal microscopy confirmed synaptic localization for Elmod1 by partial co-localization with both marker proteins. The data does not support a more specific annotation to either pre- or post-synaptic compartments. --- The experimental data annotated here will be included in an upcoming manuscript (by the SynGO consortium) that describes the SynGO 1.2 update, when a PMID is available this annotation will be updated with the respective reference.. Experimental description: Microscopy experiments were performed in cultured hippocampal mouse neurons. antibody: ThermoFisher, PA5-113204, Rabbit, poly
Gene products: Elmod1

Annotated activities:
1. activity of Elmod1 [PMID 31171447]
   occurs in: synapse (part of glutamatergic synapse (part of cerebral cortex)) [PMID 31171447]